Organism: Homo sapiens
Location: Cytoplasm
General function: Involved in calcium ion binding
Specific function: Non-amyloid component of senile plaques found in Alzheimer disease. Could act as a regulator of SNCA aggregation process. Protects neurons from staurosporine and 6-hydroxy dopamine (6OHDA)-stimulated caspase activation in a TP53/p53- dependent manner. Contributes to restore the SNCA anti-apoptotic function abolished by 6OHDA. Not found in the Lewy bodies associated with Parkinson disease
Domains: Synuclein (PF01387)

## Associated metabolites
Fe2+

## Gene Ontology
Component: cytoplasm; intracellular part; cell part

## References
PMID 15489334, PMID 10852916, PMID 8194594, PMID 9806846

Protein: Beta-synuclein (gene SNCB, UniProt Q16143, HMDBP08696, locus 5q35)